Automatic matches of the figure's words to Homo sapiens gene names (unchecked): EGFR, IGF1R, PDK1, PTEN

Caption: Signaling by the phosphatidylinositol-3-kinase (PI3K)/AKT/mammalian target of rapamycin (mTOR) pathway.
Paper: Role of Alpelisib in the Treatment of PIK3CA-Mutated Breast Cancer: Patient Selection and Clinical Perspectives. Dwan-Ying Chang, et al. Ther Clin Risk Manag. 2021;17:193-207. PMC7943556, F1
Pathway figure: Signaling by the phosphatidylinositol-3-kinase (PI3K)/AKT/mammalian target of rapamycin (mTOR) pathway
